Category: Basal body;Nucleoplasm;Primary cilium
Organism: Homo sapiens
Source: HPA subcellular, additional location

Members (4):
IQCB1, MAP7D3, NAA11, UTRN